2-Propanol
Mus musculus, Comparative Toxicogenomics Database, MeSH D019840

2-Propanol results in increased secretion of protein:
- Csf2, Il6, Tnf (PMID 22245253)

2-Propanol results in decreased expression of protein:
- Cxcl2, Il1a (PMID 23178550)

Interactions in context:
- ADH1 protein results in increased oxidation of 2-Propanol (PMID 11981770)
- 2-Propanol inhibits the reaction [lipopolysaccharide, Escherichia coli O111 B4 results in increased expression of CCL2 protein] (PMID 22020770)
- 2-Propanol inhibits the reaction [lipopolysaccharide, Escherichia coli O111 B4 results in increased expression of TNF protein] (PMID 22020770)
